Pathway: polypeptide chain elongation
Organism: Streptococcus thermophilus (strain ATCC BAA-250 / LMG 18311)

Class: Protein biosynthesis

Member: Elongation factor P, gene efp (stu1740), UniProt Q5M2R5
  Location: Cytoplasm
  Function: Involved in peptide bond synthesis. Stimulates efficient translation and peptide-bond synthesis on native or reconstituted 70S ribosomes in vitro. Probably functions indirectly by altering the affinity of the ribosome for aminoacyl-tRNA, thus increasing their reactivity as acceptors for peptidyl transferase.
  Evidence for the pathway: by sequence model
